Organism: Escherichia coli K-12 MG1655
Source: RegulonDB 14.5
Regulator type: transcription factor
Targets: 8 genes (8 activated, 0 repressed, 0 both)
Site symmetry: inverted-repeat

Regulated transcription units and genes:
- gadAX (promoter gadAp, sigma70): gadA, glutamate decarboxylase A; gadX, DNA-binding transcriptional dual regulator GadX
    activator; strong evidence (binding of purified proteins). PMID 21034467
- gadBC (promoter gadBp, sigma70): gadB, glutamate decarboxylase B; gadC, L-glutamate:4-aminobutyrate antiporter
    activator; strong evidence (binding of purified proteins). PMID 21034467
- gltBDF (promoter gltBp, sigma70): gltB, glutamate synthase subunit GltB; gltD, glutamate synthase subunit GltD; gltF, periplasmic protein GltF
    activator; strong evidence (binding of purified proteins). PMID 21034467
- gltBDF (promoter gltBp2, sigma38): gltB, glutamate synthase subunit GltB; gltD, glutamate synthase subunit GltD; gltF, periplasmic protein GltF
    activator; strong evidence (binding of purified proteins). PMID 21034467
- gadBC (promoter gadBp2, sigma38): gadB, glutamate decarboxylase B; gadC, L-glutamate:4-aminobutyrate antiporter
    activator; strong evidence (binding of purified proteins). PMID 21034467
- gadAX (promoter gadAp2, sigma38): gadA, glutamate decarboxylase A; gadX, DNA-binding transcriptional dual regulator GadX
    activator; strong evidence (binding of purified proteins). PMID 21034467
- adiA (promoter adiAp, sigma70): adiA, arginine decarboxylase, degradative
    activator; strong evidence (binding of purified proteins; gene expression analysis). PMID 21034467, 8704970

Regulon: AdiY regulon
AdiY is a positive DNA-binding transcriptional regulator that controls the arginine decarboxylase (adi) system, which is strongly induced in rich medium, under anaerobic conditions, and at low pH . Several proteins are involved in the induction of the adi system. Changes in the external pH activate the adiA gene. AdiY may function directly or indirectly with CysB to increase expression of adiA. IHF and H-NS might modulate the bending and necessary access of the adiAp promoter for activation . It has also been proposed that AdiY is not the only regulator of the adi system, but the conditions under which AdiY functions remain unknown . The amino acid sequence of AdiY shows homology to members of the XylS/AraC family of transcriptional regulators . The C-terminal region of proteins from this family features a helix-turn-helix motif. AdiY has a putative transmembrane region, suggesting that it may be a membrane-associated protein . The gene adiY is located downstream of adiA and in the same orientation .
Encoded by: adiY
Also called: AdiY
Active forms: AdiY
